Curated chemical-gene interactions, Comparative Toxicogenomics Database
Organism: Oryctolagus cuniculus

Interactions in context:
- Adenosine Monophosphate affects the reaction [the compound inhibits the reaction [[PYGM protein results in increased reduction of sodium arsenate] which results in increased chemical synthesis of arsenite]] (PMID 17693424)
- the compound inhibits the reaction [[PYGM protein results in increased reduction of sodium arsenate] which results in increased chemical synthesis of arsenite] (PMID 17693424)
- Glucose promotes the reaction [the compound inhibits the reaction [[PYGM protein results in increased reduction of sodium arsenate] which results in increased chemical synthesis of arsenite]] (PMID 17693424)

Compound: Bay W1807 (MeSH C110474)
